Reaction: H2O + Salicin 6-phosphate <-> beta-D-Glucose 6-phosphate + Salicyl alcohol (SABIO-RK)

Escherichia coli: 6-phospho-beta-glucosidase (EC 3.2.1.86), chbF (P17411). Source: Cellobiose-6-phosphate hydrolase (CelF) of Escherichia coli: characterization and assignment to the unusual family 4 of glycosylhydrolases (PMID 10572139).
  - H2O + Salicin 6-phosphate => beta-D-Glucose 6-phosphate + Salicyl alcohol; cofactor NAD+, Mn2+; rate law Michaelis-Menten; recombinant; pH 7.5, 37 °C; Vmax 2.3e-05 ± 1.5e-06 mol s^-1 g^-1, concentration(NAD+) 0.001 M, concentration(unknown compound) 0.376 mg/ml, concentration(Mn2+) 0.001 M, concentration(Salicin 6-phosphate) 0.0005 to 0.004 M, Km(Salicin 6-phosphate) 0.00044 ± 9e-05 M